Schematic model illustrates the potential mechanisms by which GXYLT1 and GXYLT1S212* promote the metastasis of CRC
A stop-gain mutation in GXYLT1 promotes metastasis of colorectal cancer via the MAPK pathway. Lin Peng, et al. Cell Death Dis. 2022 Apr;13(4):395. PMC9033806, F8

GXYLT1 promoted CRC metastasis via the Notch and MAPK pathways, whereas GXYLT1S212* exhibited stronger metastasis-promoting ability mainly through activating the MAPK pathway.

Text mining of the figure suggests these Homo sapiens genes: GXYLT1, HES1, GXYLT2, EGFR
